Curated chemical-gene interactions, Comparative Toxicogenomics Database
Organism: Mus musculus

The compound results in increased expression of protein:
- Nqo1 (PMID 26473469)

The compound results in decreased activity of protein:
- Trpm3 (PMID 25361167)

Interactions in context:
- the compound inhibits the reaction [HSPD1 protein results in increased expression of CCL2 mRNA] (PMID 31589899)
- the compound inhibits the reaction [HSPD1 protein results in increased expression of IL6 mRNA] (PMID 31589899)
- the compound inhibits the reaction [HSPD1 protein results in increased expression of NOS2 mRNA] (PMID 31589899)
- the compound inhibits the reaction [HSPD1 protein results in increased expression of RELA protein] (PMID 31589899)
- NFE2L2 gene mutant form results in decreased susceptibility to the compound (PMID 29908794)

Effects on cell and tissue processes:
- the compound inhibits the reaction [Monocrotaline results in increased lipid oxidation], in Liver (PMID 29908794)
- the compound inhibits the reaction [[Monocrotaline results in increased lipid oxidation] which results in increased abundance of Malondialdehyde], in Liver (PMID 29908794)
- NFE2L2 gene mutant form inhibits the reaction [the compound inhibits the reaction [Monocrotaline results in increased lipid oxidation]], in Liver (PMID 29908794)
- NFE2L2 gene mutant form inhibits the reaction [the compound inhibits the reaction [[Monocrotaline results in increased lipid oxidation] which results in increased abundance of Malondialdehyde]], in Liver (PMID 29908794)
- the compound inhibits the reaction [Monocrotaline results in increased positive regulation of reactive oxygen species biosynthetic process], in Liver (PMID 29908794)
- NFE2L2 gene mutant form inhibits the reaction [the compound inhibits the reaction [Monocrotaline results in increased positive regulation of reactive oxygen species biosynthetic process]], in Liver (PMID 29908794)

Compound: liquiritigenin (MeSH C083152)
